LmrA regulon
Bacillus subtilis subsp. subtilis str. 168, RegPrecise 3

Biological process: Multidrug resistance
Effector: Quercetin; Fisetin; Catechin
Regulator family: TetR
Regulator locus tag: BSU02680
Regulog: LmrA - Bacillales
Regulator type: Transcription factor
Regulation mode: repressor
Size: 5 genes in 3 operons
Method: comparative genomics reconstruction; positions are relative to the first gene's start codon

Regulated operons:
Operon lmrA-lmrB
  Site: AATAGACCAGTCACTA at -51 (score 5.2)
  lmrA (BSU02680): Transcriptional repressor of multidrug resistance regulon, TetR family
  lmrB (BSU02670): Lincomycin resistant protein
Operon yxaG-qodI
  Sites: TATAGAACGGTCTAGA at -65 (score 5.3); TATAGACTGGTCTAAA at -33 (score 5.5)
  yxaG (BSU39980): Quercetin 2,3-dioxygenase
  qodI (BSU39970): Putative transporter
Operon qdoR
  Site: TATATAAGTCGCTCTA at -40 (score 2.4)
  qdoR (BSU39990): Transcriptional regulator of multidrug resistance regulon, TetR family
